methamidophos
Mus musculus, Comparative Toxicogenomics Database, MeSH C014655

Methamidophos results in decreased activity of protein:
- Ache (PMID 19442833)
- Bche (PMID 9890196)
- Faah (PMID 11350214)

Methamidophos affects the activity of protein:
- Htr1a, Htr2a (PMID 23596261)

Interactions in context:
- methamidophos binds to and results in increased phosphorylation of and results in decreased activity of ACHE protein (PMID 17402711)
- methamidophos inhibits the reaction [acephate results in decreased activity of ACHE protein] (PMID 9074804)
- methamidophos inhibits the reaction [8-Hydroxy-2-(di-n-propylamino)tetralin binds to HTR1A protein] (PMID 21871486)
- methamidophos inhibits the reaction [Ketanserin binds to SLC6A4 protein] (PMID 21871486)

Effects on cell and tissue processes:
- methamidophos results in increased positive regulation of cell death, in Epididymis, Spermatozoa (PMID 23125138)
- methamidophos results in decreased positive regulation of flagellated sperm motility, in Epididymis, Spermatozoa (PMID 23125138)
